FAAH2 (Homo sapiens): relations recorded in Comparative Toxicogenomics Database

FAAH2 is affected by Lactic Acid [PMID 30851411]; aflatoxin B1 [PMID 22100608, 27153756, 30157460]; benzo[a]pyrene [PMID 26238291, 27901495]; benzo[a]pyrene diol epoxide I [PMID 26238291]; bisphenol A [PMID 31601247]; butanal [PMID 26079696]; copper(II) sulfate [PMID 19549813]; fulvestrant [PMID 31601247]; silicon dioxide [PMID 25895662]; sulforaphane [PMID 31838189].